CLCA1 (chloride channel accessory 1)
Signalling relations curated in SPIKE. Organism: Homo sapiens.

Interacts with: CFTR (Y2H) [PMID 17145710]